SynGO synapse annotation of Nedd4
GO-CAM causal activity model. Organism: Rattus norvegicus.
Rationale: Figure 4. Nedd4-1 interacts with and regulates surface expression of GluA1. Literal: "When we resolved these IPs on Western blots and probed them with anti-GluA1 antibodies, we found GluA1 to be present in the Nedd4-1 precipitates. Similarly, when we immunoprecipitated GluA1 from mature hippocampal lysates, we found Nedd4-1 to be present in the GluA1 precipitates (Fig. 4A). Together, these results indicate that Nedd4-1 associates with GluA1, providing an opportunity for it to ubiquitinate and regulate the trafficking of GluA1-containing AMPARs in hippocampal neurons. "Neurons, at DIV15-18, were infected with Sindbis virus expressing either GFP alone (control) or coexpressing GFP with HA-tagged Nedd4-1. Infection time was limited to 18-22 h to limit cell toxicity. Cells were then labeled with antibodies directed against surface GluA1, permeabilized, and labeled with anti-HA antibodies to detect Nedd4-1-positive cells. Compared with uninfected neurons or GFP-control cells, neurons expressing HA-Nedd4-1 showed a significant loss in surface GluA1 immunofluorescence from the dendritic plasma membrane (1 ± 0.03 for GFP, 0.7 ± 0.03 for Nedd4-1, *p <0.001, unpaired Student's t test), indicating that increased expression of Nedd4-1 decreased surface populations of GluA1-containing AMPARs (Fig. 4B)" "To determine whether the Nedd4-1-induced decrease in surface AMPARs affected synaptic AMPARs, we recorded spontaneous mEPSCs from GFP (control) or Nedd4-1-infected neurons. We observed a significant decrease in mEPSC amplitude in neurons expressing Nedd4-1 compared with control neurons (23.4±1.4 pA for GFP, 17.6±1.3 pA for Nedd4-1) (Fig. 4C--F), whereas the mEPSC frequency was not significantly different between conditions (0.69 ± 0.24 s interevent interval for GFP, 0.59 ± 0.15 s for Nedd4-1) (Fig. 4G)." Figure 5. Overexpression of Nedd4-1 causes increased trafficking of surface GluA1-containing AMPARs to the lysosome. Literal: "we briefly surface labeled hippocampal neurons with anti-GluA1 antibodies before the addition of GFP- or Nedd4-1-expressing Sindbis virus. To one set of infected neurons, we also applied leupeptin (200μg/ml) to block lysosomal degradation. After 18-22 h, we fixed the neurons, blocked any remaining surface GluA1 antibody with unconjugated secondary antibodies, permeabilized the cells, and labeled the population of internalized GluA1. GFP-expressing neurons, with or without leupeptin, showed minimal levels of internalized GluA1 immunofluorescence (Fig. 5A,B). However, in neurons expressing Nedd4-1 in which lysosomal degradation was inhibited by leupeptin, there was a dramatic accumulation of internalized GluA1 in both the soma and dendrites. This accumulation did not occur in Nedd4-1-infected neurons if leupeptin was not added (1.8 ± 0.18 for Nedd4-1 ± leupeptin to 1 ± 0.13 for control, 1 ± 0.07 for control ± leupeptin, and 0.9 ± 0.10 for Nedd4-1). A significant portion of internalized GluA1 puncta colocalized with late endosomal/lysosomal compartments, visualized with anti-Lamp1 antibodies, in Nedd4-1-expressing neurons when compared with control neurons (2.8 ± 0.45 for Nedd4-1 + leupeptin to 1 ± 0.22 for control + leupeptin and 0.9±0.12 for Nedd4-1 + leupeptin with random Lamp1 signal) (Fig. 5C). These results indicate that expression of Nedd4-1 in hippocampal neurons targets endogenous AMPARs to late endosomal/lysosomal compartments." Figure 6 B, C. Loss of Nedd4-1 inhibits AMPA-mediated but not NMDA-mediated endocytosis of GluA1-containing AMPARs Literal: "To test this, we examined AMPA-induced internalization ofAMPARs in control and Nedd4-1 shRNA-expressing hippocampal neurons. As expected, AMPA produced robust internalization of GluA1 in control neurons (1 ± 0.10 for control to 1.6 ± 0.19 for control ± AMPA) (Fig. 6B,C). In contrast, Nedd4-1 shRNAexpressing neurons showed a significant inhibition of AMPAinduced AMPAR internalization (0.7±0.12 for RNAi and 0.5± 0.07 for RNAi + AMPA). Strikingly, RNAi-expressing neurons were still able to internalize GluA1 in response to NMDA at levels similar to control neurons exposed to NMDA (1±0.10 for RNAi to 1.3 ± 0.10 for RNAi ± NMDA and 1.4 ± 0.10 for control + NMDA) (Fig. 6B,D). Importantly, coexpression of pSuper-RNAi with Nedd4-1 resist rescued the ability of the neurons to endocytose GluA1-containing AMPARs in response to AMPA (1 ± 0.12 for Nedd4-1resist to 1.4 ± 0.16 for Nedd4- 1resist + AMPA,*p<0.05, unpaired Student's t test) (Fig. 6B). This indicates that Nedd4-1 mediates AMPAR internalization after direct AMPAR activation but is not required for NMDA-dependent endocytosis and suggests that Nedd4-1 is crucial for mediating AMPAR internalization and trafficking to the lysosome." Figure 7. Ubiquitination of GluA1-containing AMPARs is upregulated in aged neurons but blocked by loss of Nedd4-1. Literal: "We infected neurons at DIV9 with Nedd4-1 RNAi lentivirus or lentivirus expressing GFP alone as a control. At DIV14, neurons were treated with AMPA (100 μM, 10 min) and lysed, and GluA1 was isolated by immunoprecipitation (Fig. 7A,B). Whereas AMPA induced significant ubiquitination of GluA1 in DIV14 control neurons as observed previously (Fig. 1), ubiquitination of GluA1 was completely abolished in cultures lacking Nedd4-1 (3.0 ± 0.4 for DIV14 AMPA to 1 ± 0.2 for DIV14 control and 1.3 ± 0.4 for DIV14 RNAi ± AMPA). While performing these experiments, we observed that, in older neurons (DIV35), GluA1 was significantly ubiquitinated under control conditions, at levels similar to ubiquitination of GluA1 induced by application of AMPA in younger neurons (3.4 ± 1 for DIV35 control and 2.8 ± 0.7 for DIV35 AMPA to 3.0±0.4 for DIV14 AMPA). Furthermore, this increase in GluA1 ubiquitination in older neurons was still dependent on the presence of Nedd4-1, because loss of Nedd4-1 as a result of expression of Nedd4-1 RNAi lentivirus for 5 d resulted in significantly decreased GluA1 ubiquitination levels similar to that of younger untreated neurons (1.0 ± 0.3 for DIV35 RNAi + AMPA to 1 ± 0.2 for DIV14 control). These results suggest that factors, such as increased AMPAR activation or Nedd4-1 ligase activity, may change in neurons as they age, resulting in increased Nedd4-1- mediated AMPAR ubiquitination.". Experimental description: Literal from M&M: "Hippocampal cultures. Rat dissociated hippocampal or hippocampal and cortical cultures from postnatal day 1 were plated onto poly-D lysine-coated coverslips, 35 mm dishes (Mattek), or six-well plastic dishes and maintained in B27 supplemented Neurobasal media (Invitrogen) until days in vitro (DIV) 14 -38." - Species of overexpressed protein was not stated in the paper. Rat species was selected based on shRNA experiments in rat neurons.

Annotated activities:
1. activity of Nedd4 [RNAi, cell fractionation, cell-based assay, confocal microscopy, electrophysiology assay, over expression analysis, qualitative western immunoblotting: PMID 21148011]
   part of: regulation of protein catabolic process at postsynapse, modulating synaptic transmission (occurs in glutamatergic synapse (part of hippocampal formation)) [PMID 21148011]

Gene products: Nedd4